PITX1 acts as a core gene that regulates the p53 signaling pathway
PITX1 plays essential functions in cancer. Jingpu Zhao, et al. Front Oncol. 2023;13(49):1253238. PMC10570508, F2

PITX1 acts as a core gene that regulates the p53 signaling pathway. E2F1 as upstream of PITX1 can upregulate PITX1 expression levels by directly binding to its proximal promoter region, thereby promoting the PITX1-p53-p21 signaling pathway to cause cell cycle arrest. The mutation/deletion of Rb determines the stimulation of proliferative gene E2F1, including the ability to activate p27kip1 and Pin1, which can directly inhibit the translation of cyclin E and CDK2, leading to cell cycle arrest. Pin1 can bind PITX1 to phosphorylated SF1, and SF-1 S203 site phosphorylation cooperates with Pin1 to increase SF-1-PITX1 interactions to promote downstream genes, but SF-1 S203 site phosphorylation is regulated by ERK1/2.

Possible Homo sapiens genes, matched automatically to the figure's text: TFDP1, E2F1, PIN1, SF1, PITX1
